Complex: AR-ATF2-JUN complex
Species: Homo sapiens
Database: CORUM
Description: Experiments show that the androgen receptor (AR) suppresses the activity of the alpha glycoprotein hormone subunit (alphaGSU) gene promoter by binding to heterodimers of JUN and ATF2 that occupy the tandem cAMP response elements (CREs).
Functions: nucleus; response to testosterone; negative regulation of DNA-templated transcription; cellular response to steroid hormone stimulus
Drugs: Using luciferase reporter gene experiments in alpha T3-1 cells, it was shown that (the non-FDA approved drug) dihydrotestosterone (DHT) inhibits the activity of the AR-ATF2-JUN complex (PMID: 11518798).
Cell line: in vitro
Purification: gst pull down
Reference: PMID 11518798

Subunits (3):
- AR (androgen receptor): Androgen receptor
- JUN (Jun proto-oncogene, AP-1 transcription factor subunit): Transcription factor Jun
- ATF2 (activating transcription factor 2): Cyclic AMP-dependent transcription factor ATF-2
